OXT: pathway-derived functional interactions
Reactome functional interaction network. Organism: Homo sapiens.

- OXT is acted on by [catalysis, shared input] CYSLTR1, CYSLTR2.
- OXT is acted on by [catalysis] PREP, PREPL, SEC11A, SEC11C, SPCS3.
- OXT is acted on by [expression control] ATF1, ESR1, ESR2, JUN, POU3F1, POU3F2.
- OXT is functionally linked, without direction, to [same complex, shared input] GNA11, GNA14, GNA15, GNAQ, GNB1, GNG2, OXTR.